# anthranilate,NADPH:oxygen oxidoreductase (3-hydroxylating, deaminating)
KEGG reaction R00980

Equation:
Anthranilate + Oxygen + NADPH + H+ <=> 2,3-Dihydroxybenzoate + Ammonia + NADP+

Compounds:
NADPH (C00005, C21H30N7O17P3)
NADP+ (C00006, C21H29N7O17P3)
Oxygen (C00007, O2)
Ammonia (C00014, NH3)
H+ (C00080, H)
Anthranilate (C00108, C7H7NO2)
2,3-Dihydroxybenzoate (C00196, C7H6O4)

Substrate-product pairs:
NADPH / NADP+ (RC00001)
Anthranilate / 2,3-Dihydroxybenzoate (RC00412)

Pathways:
Aminobenzoate degradation (map00627)
Microbial metabolism in diverse environments (map01120)

Enzymes:
anthranilate 3-monooxygenase (deaminating) (EC 1.14.13.35)

Comment:
the oxygen atom at the 3-position of the product, 2,3-
dihydroxybenzoate, originates from O2, while that at the 2-position
is derived from H2O.

Cross-references:
RHEA: 21239

References:
Powlowski JB et al. Properties of anthranilate hydroxylase (deaminating), a flavoprotein from Trichosporon cutaneum. J Biol Chem 262:69-74 (1987) PMID:3793735
